2’-Hydroxyflavanone effectively targets RLIP76-mediated drug transport and regulates critical signaling networks in breast cancer
2’-Hydroxyflavanone effectively targets RLIP76-mediated drug transport and regulates critical signaling networks in breast cancer. Lokesh Dalasanur Nagaprashantha, et al. Oncotarget. 2018 Apr 6;9(26):18053-18068. PMC5915057, F5

(A) Ingenuity Pathway Analyses (IPA) revealing the differentially expressed HER2 network genes in HER2+ SKBR3 cells. (B) Heatmap showing 2HF induced differential gene expression in “Mitotic Role of Polo-Like kinase pathway” in SKBR3 cells. (C) IPA revealing the differentially expressed AURKB network genes in SKBR3 cells.

Candidate Homo sapiens genes, from OCR of the figure and alias matching: MMP16, COL18A1, CCL2, ADAM19, PROM1, PRDX2, CPT2, CTH, BCKDHB, CLU, TPM1, H19, AIC, PHYH, PRR15L, WWC1, NF1, BAG2, GBE1, MYO10, RNF4, KLF4, TGIF1, CDC20, PRIM1, CND, ELK3, ETV6, JUNB, NFKB2, MYC, VDR, ZNF703, PBX1, NCAPD2, ASPM, ID1, ABRACL, IRX3, MXI1, BCL3, CEBPB, TYMS, XBP1, MCM3, ETV5, NFIB, BTG2, POLD3, HES2, POLR2E, RFC3, HES7, POLD1, MITF, PCNA, ATF4, GINS2, PRIM2, SMAD3, DDIT3, TGFBI, BLM, AURKB, FDXR, ZMAT3, MMP1, HLA-DRB1, SPX, MIF, KIFC3, AGL, EBP, ELL, FOS, ZNF70, JUN, POLA2, CENPE, CCND1, CCNE2, SMC2, STK17B, CYP4F3, IER3
